Pathway: gluconeogenesis
Organism: Hydrogenophilus thermoluteolus (Pseudomonas hydrogenothermophila)

Class: Carbohydrate biosynthesis

Member: Fructose-1,6-bisphosphatase class 1, gene fbp, UniProt Q9LBE7, EC 3.1.3.11
  beta-D-fructose 1,6-bisphosphate + H2O = beta-D-fructose 6-phosphate + phosphate [RHEA:11064]
  Cofactors: Mg(2+)
  Location: Cytoplasm
  Evidence for the pathway: by sequence model
